Natural killer cell receptor group D variant 2 (gene KLRC, UniProt Q95JG5, BMDBP02055)

Organism: Bos taurus
Type: enzyme
General function: Involved in MHC class I protein binding

Associated metabolites
Sucrose